Organisms with evidence: Chlorobaculum tepidum, Pseudanabaena limnetica, Acidithiobacillus ferrooxidans, Pseudomonas putida KT2440, Rhodobacter capsulatus
Source: MetaCyc

Reaction steps:
1. hydrogen sulfide + an electron-transfer quinone => a polysulfide + an electron-transfer quinol (EC 1.8.5.4)
   enzyme: sulfide:quinone reductase [Chlorobaculum tepidum], encoded by CT0117 (Q8KG51)
   enzyme: sulfide-quinone oxidoreductase [Pseudanabaena limnetica], encoded by sqr (Q9KI51); inhibited by aurachin C, 2-n-nonyl-4-hydroxyquinoline-N-oxide
   enzyme: sulfide:quinone reductase [Chlorobaculum tepidum], encoded by CT1087 (Q8KDG3); located in inner membrane (sensu Gram-negative Bacteria)
   enzyme: sulfide:quinone oxidoreductase [Acidithiobacillus ferrooxidans], encoded by sqr (Q4W5U9); cofactors: FAD; located in inner membrane (sensu Gram-negative Bacteria)
   enzyme: sulfide:quinone oxidoreductase [Pseudomonas putida], encoded by sqr (Q88RS6); activated by FAD; located in periplasm (sensu Gram-negative Bacteria)
   enzyme: sulfide-quinone oxidoreductase [Rhodobacter capsulatus], encoded by sqr (Q52722); located in periplasm (sensu Gram-negative Bacteria)

Genes (3): CT0117, sqr, CT1087

This is the pathway sulfide oxidation I (to sulfur globules)

Identifier: P222-PWY
Pathway class: Chemoautotrophic Energy Metabolism; Sulfide Oxidation
Expected taxonomic range: Bacteroidetes/Chlorobi group; Cyanobacteriota; Pseudomonadota
